LPS lipid A biosynthesis in Stenotrophomonas maltophilia (strain R551-3)

Class: Bacterial outer membrane biogenesis

Member: Bifunctional protein GlmU, gene glmU (Smal_3508), UniProt B4SJR6, EC 2.7.7.23, 2.3.1.157
  alpha-D-glucosamine 1-phosphate + acetyl-CoA = N-acetyl-alpha-D-glucosamine 1-phosphate + CoA + H(+) [RHEA:13725]
  N-acetyl-alpha-D-glucosamine 1-phosphate + UTP + H(+) = UDP-N-acetyl-alpha-D-glucosamine + diphosphate [RHEA:13509]
  Cofactors: Mg(2+)
  Location: Cytoplasm
  Evidence for the pathway: by sequence model
